Automatic matches of the figure's words to Homo sapiens gene names (unchecked): PTEN, TRAF6, SMURF1, SMURF2, MIR1343, SMAD2, SMAD3, SPSB1, GRB2, SMAD4, SMAD6, SMAD7, ILK, TRAF4, MIR448

Caption: The various signaling pathways activated by TGF-β1 stimulation and their partial cross-talk are outlined. The TGF-β1/Smad pathway is initiated when the TGF-β1 ligand binds to its receptors on the cell membrane, leading to the phosphorylation of Smad2/3 proteins. These phosphorylated Smads subsequently associate with Smad4 to form a trimeric complex that translocates into the nucleus, where it regulates the transcription and translation of fibrosis-related genes, thereby inducing EMT. Concurrently, TGF-β receptors recruit ShcA to initiate downstream signaling mediators Grb2 and SOS, thereby activating the Ras, Raf, MEK, and ERK pathways. Furthermore, TGF-β receptors can simultaneously activate the JNK and PI3K/AKT pathways via TRAF6. Likewise, in the pathogenesis of IPF, miRNAs not only regulate the TGF-β1/Smad signaling pathway but also serve as regulatory factors within this pathway. Additionally, they can interconnect the MAPK and PI3K/AKT pathways, thereby establishing a complex regulatory network that sustains the pathological phenotype. This may open new avenues for utilizing miRNAs as more specific therapeutic agents for IPF. This figure is created by Figdraw
Paper: Revisiting the role of MicroRNAs in the pathogenesis of idiopathic pulmonary fibrosis. Zhimin Zhou, et al. Front Cell Dev Biol. 2024;12(NA). PMC11521927, F3
Pathway figure: Various signaling pathways activated by TGFB1 stimulation and their partial cross-talk are outlined
